Dcp1b (MGI:MGI:2442404)
GO-CAM causal activity model. Organism: Mus musculus.

Other statements:
- Dcp1b (located in P-body) [PMID 24101522]